# EHMT1 mutation
KEGG variant 79813v1, Homo sapiens
Type: Loss of function
Gene: EHMT1  euchromatic histone lysine methyltransferase 1

[Variations]
mutations; OmimVar: 607001

[Networks]
Epigenetic regulation by Polycomb complexes (nt06523)

[Diseases]
Kleefstra syndrome (H00907)

[References]
Kleefstra T et al. Loss-of-function mutations in euchromatin histone methyl transferase 1 (EHMT1) cause the 9q34 subtelomeric deletion syndrome. Am J Hum Genet 79:370-7 (2006) PMID:16826528
